Chlorovirus DNA methyltransferase
KEGG ortholog K27991

Functional classification:
KEGG Orthology (KO) > Not Included in Pathway or Brite > Unclassified: genetic information processing > Viral proteins
